Ortholog: two-component system, CitB family, response regulator CitT
KEGG ortholog K11638
Symbol: citT

Pathways
* Two-component system (map02020)

Functional classification
* KEGG Orthology (KO) > Brite Hierarchies > Protein families: signaling and cellular processes > Two-component system
* Two-component system > CitB family > CitS-CitT (magnesium-citrate transport)

Genes in model organisms
* Bacillus subtilis subsp. subtilis 168: citT

Cross-references
* COG: COG4565
* GO: 0000156

References
* Yamamoto H et al. The CitST two-component system regulates the expression of the Mg-citrate transporter in Bacillus subtilis. Mol Microbiol 37:898-912 (2000) PMID:10972810 [Bacillus]
